benzo-1,2,3-thiadiazole
Rattus norvegicus, Comparative Toxicogenomics Database, MeSH C015700

Benzo-1,2,3-thiadiazole results in increased expression of mRNA:
- Ephx1, Gsta2 (PMID 8951341)

Benzo-1,2,3-thiadiazole analog results in decreased activity of protein:
- Mtr (PMID 17222188)
